MNXR159206: Lipid IVa transport via vector periplasm to extracellular

Reaction: 2 3 2'3' Tetrakis beta hydroxymyristoyl D glucosaminyl 1 6 beta D glucosamine 1 4' bisphosphate (MNXM1093290) [side 1] = Periplasmic lipid A binding protein (MNXM148424) [side 1] + lipid IVA (E. coli) (MNXM731760) [side 2]
Not balanced or not checked. Transport between compartments.
Compounds:
- 2 3 2'3' Tetrakis beta hydroxymyristoyl D glucosaminyl 1 6 beta D glucosamine 1 4' bisphosphate (MNXM1093290; biggM:lipidA_LptA)
- Periplasmic lipid A binding protein (MNXM148424; biggM:LptA)
- lipid IVA (E. coli) (MNXM731760; chebi:58603), C68H126N2O23P2, charge -4, SMILES CCCCCCCCCCC[C@@H](O)CC(=O)N[C@H]1[C@H](OC[C@H]2O[C@H](OP(=O)([O-])[O-])[C@H](NC(=O)C[C@H](O)CCCCCCCCCCC)[C@@H](OC(=O)C[C@H](O)CCCCCCCCCCC)[C@@H]2O)O[C@H](CO)[C@@H](OP(=O)([O-])[O-])[C@@H]1OC(=O)C[C@H](O)CCCCCCCCCCC

The same reaction in each source database:
- BiGG LIPIDAt2ex (Lipid IVa transport via vector periplasm to extracellular): Periplasmic lipid A binding protein [periplasm] + 2,3,2'3'-Tetrakis(beta-hydroxymyristoyl)-D-glucosaminyl-1,6-beta-D-glucosamine 1,4'-bisphosphate [extracellular] = 2 3 2'3' Tetrakis beta hydroxymyristoyl  D glucosaminyl 1 6 beta D glucosamine 1 4' bisphosphate C68H126N2O23P2 [periplasm]
